Pathway: phosphatidylethanolamine biosynthesis
Organism: Streptomyces griseus subsp. griseus (strain JCM 4626 / CBS 651.72 / NBRC 13350 / KCC S-0626 / ISP 5235)

Class: Phospholipid metabolism

Sub-pathway: phosphatidylethanolamine from CDP-diacylglycerol
Step 2 of 2: Phosphatidylserine decarboxylase proenzyme, gene psd (SGR_1175), UniProt B1VV20, EC 4.1.1.65
  a 1,2-diacyl-sn-glycero-3-phospho-L-serine + H(+) = a 1,2-diacyl-sn-glycero-3-phosphoethanolamine + CO2 [RHEA:20828]
  Cofactors: pyruvate
  Location: Cell membrane; Peripheral membrane protein
  Function: Catalyzes the formation of phosphatidylethanolamine (PtdEtn) from phosphatidylserine (PtdSer).
  Evidence for the pathway: by sequence model
